meromycolic acid 3-oxoacyl-(acyl carrier protein) synthase II
Rhea reaction RHEA:65308

Enzyme classification: EC 2.3.1.294, meromycolic acid 3-oxoacyl-(acyl carrier protein) synthase II
Equation: an ultra-long-chain di-unsaturated fatty acyl-[ACP] + malonyl-[ACP] + H(+) = a 3-oxo-ultra-long-chain di-unsaturated fatty acyl-[ACP] + holo-[ACP] + CO2
Left side:
- an ultra-long-chain di-unsaturated fatty acyl-[ACP]: GENERIC:16774; reactive part an ultra-long-chain di-unsaturated fatty acyl-pantetheine-4'-phosphoryl-L-serine residue (CHEBI:156401)
- malonyl-[ACP]: GENERIC:9623; reactive part O-(S-malonylpantetheine-4'-phosphoryl)-L-serine residue (CHEBI:78449)
- H(+) [hydron]: CHEBI:15378; formula H, charge 1; SMILES [H+]
Right side:
- a 3-oxo-ultra-long-chain di-unsaturated fatty acyl-[ACP]: GENERIC:16767; reactive part a 3-oxo-ultra-long-chain di-unsaturated fatty acyl-pantetheine-4'-phosphoryl-L-serine residue (CHEBI:156402)
- holo-[ACP]: GENERIC:9685; reactive part O-(pantetheine-4'-phosphoryl)-L-serine residue (CHEBI:64479)
- CO2 [carbon dioxide]: CHEBI:16526; formula CO2, charge 0; SMILES O=C=O
Reaction SMILES (left to right): *N[C@@H](COP(=O)([O-])OCC(C)(C)[C@@H](O)C(=O)NCCC(=O)NCCSC(*)=O)C(*)=O.*N[C@@H](COP(=O)([O-])OCC(C)(C)[C@@H](O)C(=O)NCCC(=O)NCCSC(=O)CC(=O)[O-])C(*)=O.[H+]>>*N[C@@H](COP(=O)([O-])OCC(C)(C)[C@@H](O)C(=O)NCCC(=O)NCCSC(=O)CC(*)=O)C(*)=O.*N[C@@H](COP(=O)([O-])OCC(C)(C)[C@@H](O)C(=O)NCCC(=O)NCCS)C(*)=O.O=C=O
Status: approved, chemically balanced.
Gene Ontology function: GO:0004315 3-oxoacyl-[acyl-carrier-protein] synthase activity
Cross-references: MetaCyc RXN-19847
Specific form of: a fatty acyl-[ACP] + malonyl-[ACP] + H(+) = a 3-oxoacyl-[ACP] + holo-[ACP] + CO2 (RHEA:22836)

Enzymes curated in Swiss-Prot (4 proteins, 4 organisms):
- Mycobacterium bovis (strain ATCC BAA-935 / AF2122/97): kasB, 3-oxoacyl-[acyl-carrier-protein] synthase 2 (P63457; physiological direction left-to-right; by similarity)
- Mycobacterium leprae (strain TN): kasB, 3-oxoacyl-[acyl-carrier-protein] synthase 2 (O69473; physiological direction left-to-right; by similarity)
- Mycobacterium tuberculosis (strain ATCC 25618 / H37Rv): kasB, 3-oxoacyl-[acyl-carrier-protein] synthase 2 (P9WQD7; physiological direction left-to-right; curator inference; PMID:11600501, PMID:12464486)
- Mycobacterium tuberculosis (strain CDC 1551 / Oshkosh): kasB, 3-oxoacyl-[acyl-carrier-protein] synthase 2 (P9WQD6; physiological direction left-to-right; by similarity)

Literature: PMID:22516756, PMID:12950920, PMID:24809459, PMID:11600501, PMID:17360388, PMID:16873379
